Glutamate metabolism in Arabidopsis thaliana
Subsystem of OptFlux repository model AraGEM, a genome-scale metabolic model of Arabidopsis thaliana. It holds 29 reactions and 31 genes.

- L-Alanine + 2-Oxoglutarate_p <-> Pyruvate_p + L-Glutamate_p in the plastid. alanine aminotransferase, putative (EC 2.6.1.2), encoded by AOAT2.
- ATP_p + L-Glutamate_p + NH3_p -> ADP_p + Orthophosphate_p + L-Glutamine_p in the plastid. glutamate-ammonia ligase (EC 6.3.1.2) precursor, chloroplast (clone lambdaAtgsl1) (pir||S18600); chloroplast and mitochondrial, encoded by GLN1;5 or GLN1.3 or GS2 or GSR 1.
- 2 ATP_p + NH3_p + CO2_p + H2O_p <-> 2 ADP_p + Orthophosphate_p + Carbamoyl phosphate in the plastid. Carbon-dioxide:ammonia ligase (EC 6.3.4.16), encoded by CARB. Closed in the default model.
- L-Glutamine_p + 2-Oxoglutarate_p + NADH + H+_p -> 2 L-Glutamate_p + NAD+ in the plastid. glutamate synthase, NADH-dependent glutamate synthase, located in plastid (EC 1.4.1.14), encoded by GLT1. Closed in the default model.
- L-Aspartate + 2-Oxoglutarate_p <-> Oxaloacetate_p + L-Glutamate_p in the plastid. aspartate aminotransferase, chloroplast (transaminase A/Asp3) (EC 2.6.1.1), encoded by ASP4 or ASP1 or ASP5 or ASP3 or ASP2.
- Succinate semialdehyde + NAD+ + H2O_c <-> Succinate_c + NADH + H+_c in the cytosol. succinate-semialdehyde dehydrogenase (SSADH1) (EC 1.2.1.24), no gene assigned.
- L-Glutamine_c + 2-Oxoglutarate_c + NADPH + H+_c -> 2 L-Glutamate_c + NADP+ in the cytosol. glutamate synthase [NADH], chloroplast, putative (EC 1.4.1.13), encoded by GLT1. Closed in the default model.
- L-Glutamate_c + NAD+ + H2O_c -> 2-Oxoglutarate_c + NH3_c + NADH + H+_c in the cytosol. glutamate dehydrogenase, putative (EC 1.4.1.2, 1.4.1.3), encoded by GDH3 or GDH2 or GDH1.
- L-Alanine_c + 2-Oxoglutarate_c <-> Pyruvate_c + L-Glutamate_c in the cytosol. alanine aminotransferase, putative (EC 2.6.1.2), encoded by AOAT2.
- ATP_c + L-Glutamate_c + NH3_c <-> ADP_c + Orthophosphate_c + L-Glutamine_c in the cytosol. glutamine synthetase, putative, cytosolic (EC 6.3.1.2), encoded by GLN1;5 or GLN1.3 or GS2 or GSR 1.
- 2 ATP_c + NH3_c + CO2_c + H2O_c <-> 2 ADP_c + Orthophosphate_c + Carbamoyl phosphate in the cytosol. Carbon-dioxide:ammonia ligase (EC 6.3.4.16), encoded by CARB.
- ATP_c + Deamino-NAD+ + L-Glutamine_c + H2O_c -> AMP_c + Pyrophosphate_c + NAD+ + L-Glutamate_c in the cytosol. carbon-nitrogen hydrolase family protein (EC 6.3.5.1), encoded by AT1G55090.
- L-Glutamate_c -> 4-Aminobutanoate + CO2_c in the cytosol. glutamate decarboxylase 2 (GAD 2) (EC 4.1.1.15, 4.1.1.19), encoded by GAD3 or ADC1 or GAD5 or ADC2 or GAD.
- L-Aspartate_c + 2-Oxoglutarate_c <-> Oxaloacetate_c + L-Glutamate_c in the cytosol. aspartate aminotransferase, cytoplasmic isozyme 2 / transaminase A (ASP4) (EC 2.6.1.1), encoded by ASP4 or ASP1 or ASP5 or ASP3 or ASP2.
- L-Glutamine_c + D-Fructose 6-phosphate <-> L-Glutamate_c + D-Glucosamine 6-phosphate in the cytosol. glucosamine--fructose-6-phosphate aminotransferase [isomerizing], putative / hexosephosphate aminotransferase, putative / glucosamine-6-phosphate synthase, putative / D-fructose-6-phosphate amidotransferase, putative / GLCN6P synthase, putative (EC 2.6.1.16), no gene assigned.
- Acetyl-CoA + D-Glucosamine 6-phosphate <-> CoA_c + N-Acetyl-D-glucosamine 6-phosphate in the cytosol. GCN5-related N-acetyltransferase (GNAT) family (EC 2.3.1.4), encoded by GNA1.
- ATP_c + L-Glutamate_c + L-Cysteine -> ADP_c + Orthophosphate_c + gamma-L-Glutamyl-L-cysteine in the cytosol. glutamate-cysteine ligase / gamma-glutamylcysteine synthetase (GSH1) (EC 6.3.2.2), no gene assigned.
- ATP_c + gamma-L-Glutamyl-L-cysteine + Glycine_c -> ADP_c + Orthophosphate_c + Glutathione in the cytosol. glutathione synthetase (GSH2) (EC 6.3.2.3), encoded by GSH2.
- NADP+ + 2 Glutathione <-> Oxidized glutathione + NADPH + H+_c in the cytosol. glutathione reductase, putative (EC 1.8.1.7), encoded by GR.
- tRNA(Glu)_c + L-Glutamate_c + ATP_c -> L-Glutamyl-tRNA(Glu)_c + Pyrophosphate_c + AMP_c in the cytosol. glutamate-tRNA ligase (glutamyl-tRNA synthetase) (GluRS), putative (EC 6.1.1.24), no gene assigned.
- 2 ATP_c + L-Glutamine_c + HCO3- + H2O_c -> 2 ADP_c + Orthophosphate_c + L-Glutamate_c + Carbamoyl phosphate in the cytosol. carbamoyl-phosphate synthase family protein (EC 6.3.5.5), encoded by CARA.
- L-Glutamine_c + 5-Phospho-alpha-D-ribose 1-diphosphate + H2O_c -> 5-Phosphoribosylamine + Pyrophosphate_c + L-Glutamate_c in the cytosol. amidophosphoribosyltransferase / glutamine phosphoribosylpyrophosphate amidotransferase / phosphoribosyldiphosphate 5-amidotransferase (EC 2.4.2.14), encoded by ASE1 or ASE2 or ASE3.
- ATP_c + Xanthosine 5'-phosphate + L-Glutamine_c + H2O_c -> AMP_c + Pyrophosphate_c + GMP + L-Glutamate_c in the cytosol. GMP synthase [glutamine-hydrolyzing], putative / glutamine amidotransferase, putative (EC 6.3.5.2), encoded by AT1G63660.
- ATP_c + L-Glutamine_c + tRNA(Gln)_c -> AMP_c + Pyrophosphate_c + Glutaminyl-tRNA(Gln)_c in the cytosol. glutamine-tRNA ligase, putative / glutaminyl-tRNA synthetase, putative / GlnRS, putative (EC 6.1.1.18), encoded by OVA9.
- L-Glutamate_m + NAD+ + H2O_m -> 2-Oxoglutarate_m + NH3_m + NADH + H+_m in the mitochondrion. glutamate dehydrogenase, putative, mitochondrial (EC 1.4.1.2, 1.4.1.4), encoded by AT1G51720.
- L-Aspartate_m + 2-Oxoglutarate_m <-> Oxaloacetate_m + L-Glutamate_m in the mitochondrion. aspartate aminotransferase, mitochondrial / transaminase A (ASP1) (EC 2.6.1.1), encoded by ASP4 or ASP1 or ASP5 or ASP3 or ASP2.
- ATP_m + L-Glutamate_m + NH3_m -> ADP_m + Orthophosphate_m + L-Glutamine_m in the mitochondrion. glutamate-ammonia ligase (EC 6.3.1.2) precursor, chloroplast (clone lambdaAtgsl1) (pir||S18600); chloroplast and mitochondrial, encoded by GLN1;5 or GLN1.3 or GS2 or GSR 1.
- 2 ATP_m + L-Glutamine_m + HCO3- + H2O_m -> 2 ADP_m + Orthophosphate_m + L-Glutamate_m + Carbamoyl phosphate in the mitochondrion. carbamoyl-phosphate synthase family protein (EC 6.3.5.5), encoded by CARA.
- ATP_m + L-Glutamate_m + tRNA(Gln) -> AMP_m + Pyrophosphate_m + L-Glutamyl-tRNA(Gln) in the mitochondrion. glutamate-tRNA ligase (glutamyl-tRNA synthetase) (GluRS), putative (EC 6.1.1.24), no gene assigned.

Genes: GLT1, GR, GDH3, GDH2, GDH1, AT1G51720, GLN1;5, GLN1.3, GS2, GSR 1, AT1G55090, AOAT2, GAD3, ADC1, GAD5, ADC2, GAD, ASP4, ASP1, ASP5, ASP3, ASP2, GSH2, CARA, ASE1, ASE2, ASE3, AT1G63660, GNA1, OVA9, CARB